Relations of Homo sapiens ACIN1 in Comparative Toxicogenomics Database, through Pathway Commons
Gene-to-gene relations here were derived automatically, often by joining two papers through a shared chemical. They need not mean that one gene acts on the other.

ACIN1 has its expression controlled by INS [PMID 28628672].
ACIN1 has its state changed by OGA.
ACIN1 is affected by 3-isobutyl-1-methyl-7H-xanthine [PMID 28628672]; 4,4'-sulfonyldiphenol [PMID 28628672]; Bisphenol B [PMID 34186270]; CGP 52608 [PMID 28238834]; FR900359 [PMID 37730182]; N(alpha)-methyl-L-tryptophan [PMID 31054353]; Panduratin A [PMID 16497706]; Selenium [PMID 19244175]; acetylsalicylic acid [PMID 11906190, 15928584]; aflatoxin B1 [PMID 27153756]; beauvericin [PMID 29203277]; benzo[a]pyrene [PMID 27901495]; bisphenol A [PMID 28628672, 29275510, 31601247]; bisphenol F [PMID 28628672]; caffeine [PMID 11793227, 35688186]; calcitriol [PMID 12798352]; cannabidiol [PMID 30096889]; carbamazepine [PMID 24752500]; coumarin [PMID 35688186]; dexamethasone [PMID 28628672]; diclofenac [PMID 24752500]; diethylstilbestrol [PMID 36621641]; diuron [PMID 21551480, 35967413]; doxorubicin [PMID 29803840]; endosulfan [PMID 26615145].
ACIN1 is affected by enzyme inhibitor [PMID 23301498]; fulvestrant [PMID 31601247]; hexadecanoic acid [PMID 28073184]; hydralazine [PMID 17183730]; indometacin [PMID 28628672]; ivermectin [PMID 32959892]; mono(2-ethyl-5-oxohexyl) phthalate [PMID 34478338]; nickel atom [PMID 23195993]; paracetamol [PMID 11793227]; ribonucleotide; silicon dioxide [PMID 25895662]; temozolomide [PMID 31758290]; thioacetamide [PMID 11793227]; valproic acid [PMID 17183730, 17292431, 25979313, 29154799].
ACIN1 is in a complex with RORA.